Reaction: iron(2+) (CHEBI:29033) + hydron (CHEBI:15378) + nitrous acid (CHEBI:25567) => iron(3+) (CHEBI:29034) + nitric oxide (CHEBI:16480) + water (CHEBI:15377)

Catalytic residues:
- Cys75 (Cys50 in PDB 1nir chain A, CATH 1.10.760.10): covalently attached
- Cys72 (Cys47 in PDB 1nir chain A, CATH 1.10.760.10): covalently attached
- Met113 (Met88 in PDB 1nir chain A, CATH 1.10.760.10): metal ligand
- His76 (His51 in PDB 1nir chain A, CATH 1.10.760.10): metal ligand
- His352 (His327 in PDB 1nir chain A, CATH 2.140.10.20): electrostatic stabiliser
- His394 (His369 in PDB 1nir chain A, CATH 2.140.10.20): electrostatic stabiliser

Mechanism proposal 1 (rating 3 of 3): This enzyme catalyses the reduction of nitrite to NO (nitric oxide) in the bacterial energy conversion denitrification process. It contain two distinct redox centres: one covalently bound c-haem, which is reduced by external electron donors, and another peculiar porphyrin, the d1-haem (3,8-dioxo-17-acrylate-porphyrindione), where nitrite is reduced to NO. During the catalytic cycle the substrate (i.e. nitrite) binds to the ferrous enzyme and is then reduced to yield NO and oxidised d1-haem. Reduction of the d1-haem occurs (by intramolecular electron transfer) from the c-haem, which in turn is reduced by external electron donors
Step 1. 
References: (PMID:11226222); (PMID:9760233); (PMID:11829453); (PMID:19348767); (PMID:21244362); (PMID:19021515); (PMID:12556530)

The enzyme is nitrite reductase (cytochrome cd1 type) (EC 1.7.2.1), M-CSA entry 903. Reference protein: nirS (P24474) of Pseudomonas aeruginosa (strain ATCC 15692 / DSM 22644 / CIP 104116 / JCM 14847 / LMG 12228 / 1C / PRS 101 / PAO1).
Cytochrome cd1 (cyt cd1) nitrite reductase is a dimeric enzyme of the bacterial periplasm that plays a key role in denitrification, the respiratory reduction of nitrite to nitric oxide in the nitrogen cycle. Each subunit of the cyt cd1 dimer contains one cytochrome c and one d1 haem group [PMID:12556530]. The active site contains a specialised d1 haem, where the nitrite substrate is bound and reduced. This d1 haem is bound in an 8-bladed beta-propeller, which is also found in some members of the WD40 repeat-containing proteins (IPR001680).
